Reaction: 2 an apyrimidinic site in DNA + 4a,4b-dimethylhexahydro-1,3,6,8-tetraazabiphenylene-2,4,5,7-tetrone = a cyclobutane dimer of non-adjacent thymidines in DNA + 2 H2O
Mass and charge balanced.
Compounds:
- an apyrimidinic site in DNA (MNXM728957; metacycM:DNA-containing-a-Apyrimidinic-Sites), C5H8O10P2*2, charge -2, SMILES [*]OP(=O)([O-])OC[C@H]1O[C@@H](O)C[C@@H]1OP(=O)([O-])O[*]
- 4a,4b-dimethylhexahydro-1,3,6,8-tetraazabiphenylene-2,4,5,7-tetrone (MNXM818660; metacycM:CPD-20484), C10H12N4O4, charge 0, SMILES CC12C(=O)NC(=O)NC1C1(C)C(=O)NC(=O)NC21
- a cyclobutane dimer of non-adjacent thymidines in DNA (MNXM743873; metacycM:DNA-thymidine-dimer), C20H24N4O22P4*4, charge -4, SMILES [*]OP(=O)([O-])OC[C@H]1O[C@@H](N2C(=O)NC(=O)[C@]3(C)C2[C@]2(C)C(=O)NC(=O)N([C@H]4C[C@H](OP(=O)([O-])O[*])[C@@H](COP(=O)([O-])O[*])O4)C23)C[C@@H]1OP(=O)([O-])O[*]
- H2O (WATER; mnx:WATER), H2O, charge 0, SMILES [H]O[H]

The same reaction in each source database:
- MetaCyc: a cyclobutane dimer of non-adjacent thymidines in DNA + 2 H2O => 4a,4b-dimethylhexahydro-1,3,6,8-tetraazabiphenylene-2,4,5,7-tetrone + 2 an apyrimidinic site in DNA

Names: deoxyribodipyrimidine endonucleosidase
EC numbers: 3.2.2.17 (deoxyribodipyrimidine endonucleosidase)
Source identifiers: MetaCyc 3.2.2.17-RXN
MetaNetX MNXR115420
